Nucleotide Salvage Pathway in an unnamed organism
Subsystem of  (BioModels MODEL2408040001), a genome-scale metabolic model of an unnamed organism. It holds 104 reactions and 50 genes.

1. 2',3'-cyclic-nucleotide phosphodiesterase (UMP) (23PDE2e), EC 3.1.4.16
   H2O + 2',3'-Cyclic UMP -> H+ + 3'-UMP  (extracellular)
   Genes: SCO2015

2. 3'-nucleotidase (UMP) (3NTD2e)
   H2O + 3'-UMP -> Phosphate + Uridine  (extracellular)
   Genes: SCO2015

3. 2',3'-cyclic-nucleotide phosphodiesterase (CMP) (23PDE4e), EC 3.1.4.16
   H2O + 2',3'-Cyclic CMP -> H+ + 3'-cmp  (extracellular)
   Genes: SCO2015

4. 3'-nucleotidase (CMP) (3NTD4e)
   H2O + 3'-cmp -> Cytidine + Phosphate  (extracellular)
   Genes: SCO2015

5. 2',3'-cyclic-nucleotide phosphodiesterase (AMP) (23PDE7e), EC 3.1.4.16
   H2O + 2',3'-Cyclic AMP -> H+ + 3'-AMP  (extracellular)
   Genes: SCO2015

6. 3'-nucleotidase (AMP) (3NTD7e)
   H2O + 3'-AMP -> Adenosine + Phosphate  (extracellular)
   Genes: SCO2015

7. 2',3'-cyclic-nucleotide phosphodiesterase (GMP) (23PDE9e), EC 3.1.4.16
   H2O + 2',3'-Cyclic GMP -> H+ + 3'-GMP  (extracellular)
   Genes: SCO2015

8. 3'-nucleotidase (GMP) (3NTD9e)
   H2O + 3'-GMP -> Guanosine + Phosphate  (extracellular)
   Genes: SCO2015

9. Adenosine deaminase (ADA), EC 3.5.4.4
   H+ + H2O + Adenosine -> Ammonium + Inosine  (cytoplasm)
   Genes: SCO2546 or SCO4644 or SCO4901 or SCO5662 or SCO7268

10. Inosine hydrolase (INSH), EC 3.2.2.8
   H2O + Inosine -> D-Ribose + Hypoxanthine  (cytoplasm)
   Genes: SCO3779

11. hypoxanthine dehydrogenase (HXAND), EC 1.17.1.4
   H2O + NAD+ + Hypoxanthine -> H+ + NADH + Xanthine  (cytoplasm)
   Genes: (SCO4971 and SCO4972) or (SCO0689 and SCO0690 and SCO0691) or (SCO1132 and SCO1133 and SCO1134)

12. purine-nucleoside phosphorylase (Xanthosine) (PUNP7), EC 2.4.2.1
   Phosphate + Xanthosine <-> alpha-D-Ribose 1-phosphate + Xanthine  (cytoplasm)
   Genes: SCO4917

13. purine-nucleoside phosphorylase (Adenosine) (PUNP1), EC 2.4.2.1
   Adenosine + Phosphate <-> Adenine + alpha-D-Ribose 1-phosphate  (cytoplasm)
   Genes: SCO4917

14. adenine phosphoribosyltransferase (ADPT), EC 2.4.2.7
   Adenine + 5-Phospho-alpha-D-ribose 1-diphosphate -> AMP + Diphosphate  (cytoplasm)
   Genes: SCO1514

15. purine-nucleoside phosphorylase (Deoxyadenosine) (PUNP2), EC 2.4.2.1
   Phosphate + Deoxyadenosine <-> Adenine + 2-Deoxy-D-ribose 1-phosphate  (cytoplasm)
   Genes: SCO4917

16. deoxyuridine phosphorylase (DURIPP), EC 2.4.2.4
   Phosphate + Deoxyuridine <-> 2-Deoxy-D-ribose 1-phosphate + Uracil  (cytoplasm)
   Genes: SCO4890

17. purine-nucleoside phosphorylase (Deoxyguanosine) (PUNP4), EC 2.4.2.1
   Phosphate + Deoxyguanosine <-> 2-Deoxy-D-ribose 1-phosphate + Guanine  (cytoplasm)
   Genes: SCO4917

18. purine-nucleoside phosphorylase (Deoxyinosine) (PUNP6), EC 2.4.2.1
   Phosphate + Deoxyinosine <-> 2-Deoxy-D-ribose 1-phosphate + Hypoxanthine  (cytoplasm)
   Genes: SCO4917

19. thymidine phosphorylase (TMDPP), EC 2.4.2.4
   Phosphate + Thymidine <-> 2-Deoxy-D-ribose 1-phosphate + Thymine  (cytoplasm)
   Genes: SCO4890

20. hypoxanthine phosphoribosyltransferase (Hypoxanthine) (HXPRT), EC 2.4.2.8
   Hypoxanthine + 5-Phospho-alpha-D-ribose 1-diphosphate -> Diphosphate + IMP  (cytoplasm)
   Genes: SCO3405

21. purine-nucleoside phosphorylase (Inosine) (PUNP5), EC 2.4.2.1
   Phosphate + Inosine <-> alpha-D-Ribose 1-phosphate + Hypoxanthine  (cytoplasm)
   Genes: SCO4917

22. purine-nucleoside phosphorylase (Guanosine) (PUNP3), EC 2.4.2.1
   Phosphate + Guanosine <-> alpha-D-Ribose 1-phosphate + Guanine  (cytoplasm)
   Genes: SCO4917

23. guanine phosphoribosyltransferase (GUAPRT), EC 2.4.2.8
   5-Phospho-alpha-D-ribose 1-diphosphate + Guanine -> Diphosphate + GMP  (cytoplasm)
   Genes: SCO3405

24. guanylate kinase (GMP:ATP, irreversible) (GK1i), EC 2.7.4.8
   ATP + GMP -> ADP + GDP  (cytoplasm)
   Genes: SCO1479

25. guanylate kinase (GMP:dATP, irreversible) (GK2i), EC 2.7.4.8
   GMP + dATP -> GDP + dADP  (cytoplasm)
   Genes: SCO1479

26. deoxyadenylate kinase (DADK), EC 2.7.4.11
   ATP + dAMP <-> ADP + dADP  (cytoplasm)
   Genes: SCO4723

27. nucleoside-diphosphate kinase (ATP:dADP) (NDPK8), EC 2.7.4.6
   ATP + dADP <-> ADP + dATP  (cytoplasm)
   Genes: SCO2612

28. dATP amine hydrolysis (spontaneous) (DATPHs)
   H+ + H2O + dATP -> Ammonium + dITP  (cytoplasm)
   Genes: none (spontaneous)

29. Nucleoside triphosphate pyrophosphorylase (ditp) (NTPP10), EC 3.6.1.19
   H2O + dITP -> H+ + Diphosphate + dIMP  (cytoplasm)
   Genes: SCO2902

30. Nucleoside triphosphate pyrophosphorylase (datp) (NTPP5), EC 3.6.1.19
   H2O + dATP -> H+ + Diphosphate + dAMP  (cytoplasm)
   Genes: SCO3100

31. uracil phosphoribosyltransferase (UPPRT), EC 2.4.2.9
   Uracil + 5-Phospho-alpha-D-ribose 1-diphosphate -> Diphosphate + UMP  (cytoplasm)
   Genes: SCO1488 or SCO4041

32. UMP kinase (UMPK), EC 2.7.4.14
   ATP + UMP <-> ADP + UDP  (cytoplasm)
   Genes: SCO5626 or SCO1760

33. xanthine dehydrogenase (XAND), EC 1.1.1.204
   H2O + NAD+ + Xanthine -> H+ + NADH + Urate  (cytoplasm)
   Genes: (SCO4971 and SCO4972) or (SCO0690 and SCO0691)

34. adenylate kinase (ADK1), EC 2.7.4.3
   ATP + AMP <-> 2 ADP  (cytoplasm)
   Genes: SCO4723

35. adentylate kinase (GTP, irreversible) (ADK3i)
   AMP + GTP -> ADP + GDP  (cytoplasm)
   Genes: SCO4723

36. adenylate cyclase (ADNCYC), EC 4.6.1.1
   ATP -> Diphosphate + cAMP  (cytoplasm)
   Genes: SCO4928

37. 3',5'-cyclic-nucleotide phosphodiesterase (PDE1), EC 3.1.4.17
   H2O + cAMP -> H+ + AMP  (cytoplasm)
   Genes: SCO6075

38. adenosine kinase (ADNK1), EC 2.7.1.20
   ATP + Adenosine -> H+ + AMP + ADP  (cytoplasm)
   Genes: SCO2158

39. ADPribose diphosphatase (ADPRDP), EC 3.6.1.13
   H2O + ADPribose -> 2 H+ + AMP + alpha-D-Ribose 5-phosphate  (cytoplasm)
   Genes: SCO1775

40. ATP amine hydrolysis (spontaneous) (ATPHs), EC 3.5.4.17, 3.5.4.18
   H+ + H2O + ATP -> Ammonium + ITP  (cytoplasm)
   Genes: none (spontaneous)

41. adentylate kinase (ITP, irreversible) (ADK4i)
   AMP + ITP -> ADP + IDP  (cytoplasm)
   Genes: SCO4723

42. nucleoside-diphosphate kinase (ATP:IDP) (NDPK9), EC 2.7.4.6
   ATP + IDP <-> ADP + ITP  (cytoplasm)
   Genes: SCO2612

43. nucleoside-triphosphatase (ITP) (NTP10), EC 3.6.1.15
   H2O + ITP -> H+ + Phosphate + IDP  (cytoplasm)
   Genes: SCO6149

44. Nucleoside triphosphate pyrophosphorylase (itp) (NTPP9), EC 3.6.1.19
   H2O + ITP -> H+ + Diphosphate + IMP  (cytoplasm)
   Genes: SCO2902

45. Cytosine deaminase (CSND), EC 3.5.4.1
   H+ + H2O + Cytosine -> Ammonium + Uracil  (cytoplasm)
   Genes: SCO4634

46. cytidine deaminase (CYTD), EC 3.5.4.5
   H+ + H2O + Cytidine -> Ammonium + Uridine  (cytoplasm)
   Genes: SCO4889 or SCO5680

47. cytidylate kinase (CMP) (CYTK1), EC 2.7.4.14
   ATP + CMP <-> ADP + CDP  (cytoplasm)
   Genes: SCO1760

48. nucleoside-diphosphate kinase (ATP:CDP) (NDPK3), EC 2.7.4.6
   ATP + CDP <-> ADP + CTP  (cytoplasm)
   Genes: SCO2612

49. dCTP deaminase (DCTPD2), EC 3.5.4.13
   H+ + H2O + CTP -> Ammonium + UTP  (cytoplasm)
   Genes: SCO3678

50. nucleoside-diphosphate kinase (ATP:UDP) (NDPK2), EC 2.7.4.6
   ATP + UDP <-> ADP + UTP  (cytoplasm)
   Genes: SCO2612

51. Nucleoside triphosphate pyrophosphorylase (utp) (NTPP8), EC 3.6.1.19
   H2O + UTP -> H+ + Diphosphate + UMP  (cytoplasm)
   Genes: SCO3100

52. nucleoside-triphosphatase (CTP) (NTP5), EC 3.6.1.15
   H2O + CTP -> H+ + Phosphate + CDP  (cytoplasm)
   Genes: SCO6149

53. ribonucleoside-diphosphate reductase (CDP) (RNDR3), EC 1.17.4.1
   CDP + Reduced thioredoxin -> H2O + Oxidized thioredoxin + dCDP  (cytoplasm)
   Genes: ((SCO5225 and SCO5226) or SCO5805) and (SCO0885 or SCO3889 or SCO5419 or SCO5438)

54. cytidylate kinase (dCMP) (CYTK2), EC 2.7.4.14
   ATP + dCMP <-> ADP + dCDP  (cytoplasm)
   Genes: SCO1760

55. nucleoside-diphosphate kinase (ATP:dCDP) (NDPK7), EC 2.7.4.6
   ATP + dCDP <-> ADP + dCTP  (cytoplasm)
   Genes: SCO2612

56. dCTP deaminase (DCTPD), EC 3.5.4.13
   H+ + H2O + dCTP -> Ammonium + dUTP  (cytoplasm)
   Genes: SCO3678

57. dUTP diphosphatase (DUTPDP), EC 3.6.1.23
   H2O + dUTP -> H+ + Diphosphate + dUMP  (cytoplasm)
   Genes: SCO5868

58. thymidylate synthase (Flavin-dependent) (TMDSf), EC 2.1.1.45
   Reduced FMN + 5,10-Methylenetetrahydrofolate + dUMP -> 5,6,7,8-Tetrahydrofolate + FMN + dTMP  (cytoplasm)
   Genes: SCO5743

59. dTMP kinase (DTMPK), EC 2.7.4.9
   ATP + dTMP <-> ADP + dTDP  (cytoplasm)

60. nucleoside-diphosphate kinase (ATP:dTDP) (NDPK4), EC 2.7.4.6
   ATP + dTDP <-> ADP + dTTP  (cytoplasm)
   Genes: SCO2612

61. Nucleoside triphosphate pyrophosphorylase (dttp) (NTPP7), EC 3.6.1.19
   H2O + dTTP -> H+ + Diphosphate + dTMP  (cytoplasm)
   Genes: SCO3100

62. nucleoside-diphosphate kinase (ATP:dUDP) (NDPK6), EC 2.7.4.6
   ATP + dUDP <-> ADP + dUTP  (cytoplasm)
   Genes: SCO2612

63. Nucleoside triphosphate pyrophosphorylase (dctp) (NTPP3), EC 3.6.1.19
   H2O + dCTP -> H+ + Diphosphate + dCMP  (cytoplasm)
   Genes: SCO3100

64. ribonucleoside-diphosphate reductase (CDP) (mycothiol) (RNDR3c), EC 1.17.4.1
   CDP + 2 mycothiol (reduced) -> H2O + mycothiol (oxidized - dimer) + dCDP  (cytoplasm)
   Genes: (SCO5225 and SCO5226) or SCO5805

65. Nucleoside triphosphate pyrophosphorylase (ctp) (NTPP4), EC 3.6.1.19
   H2O + CTP -> H+ + Diphosphate + CMP  (cytoplasm)
   Genes: SCO3100

66. Deoxyadenosine deaminase (DADA), EC 3.5.4.4
   H+ + H2O + Deoxyadenosine -> Ammonium + Deoxyinosine  (cytoplasm)
   Genes: SCO2546 or SCO4644 or SCO4901 or SCO5662 or SCO7268

67. deoxycytidine deaminase (DCYTD), EC 3.5.4.14
   H+ + H2O + Deoxycytidine -> Ammonium + Deoxyuridine  (cytoplasm)
   Genes: SCO4889 or SCO5680

68. deoxyuridine kinase (ATP:Deoxyuridine) (DURIK1), EC 2.7.1.21
   ATP + Deoxyuridine -> H+ + ADP + dUMP  (cytoplasm)
   Genes: SCO5845

69. GTP amine hydrolysis (spontaneous) (GTPHs)
   H+ + H2O + GTP -> Ammonium + XTP  (cytoplasm)
   Genes: none (spontaneous)

70. Nucleoside triphosphate pyrophosphorylase (xtp) (NTPP11), EC 3.6.1.19
   H2O + XTP -> H+ + Diphosphate + Xanthosine 5'-phosphate  (cytoplasm)
   Genes: SCO2902

71. guanylate cyclase (GUACYC), EC 4.6.1.2
   GTP -> Diphosphate + 3',5'-Cyclic GMP  (cytoplasm)
   Genes: SCO4928

72. 3',5'-cyclic-nucleotide phosphodiesterase (PDE4), EC 3.1.4.17
   H2O + 3',5'-Cyclic GMP -> H+ + GMP  (cytoplasm)
   Genes: SCO6075

73. nucleoside-diphosphate kinase (ATP:GDP) (NDPK1), EC 2.7.4.6
   ATP + GDP <-> ADP + GTP  (cytoplasm)
   Genes: SCO2612

74. nicotinate-nucleotide adenylyltransferase (NNAT), EC 2.7.7.18
   H+ + ATP + Nicotinate D-ribonucleotide -> Diphosphate + Deamino-NAD+  (cytoplasm)
   Genes: SCO2579

75. 5'-nucleotidase (XMP) (NTD10e), EC 3.1.3.5
   H2O + Xanthosine 5'-phosphate -> Phosphate + Xanthosine  (extracellular)
   Genes: SCO4152

76. 5'-nucleotidase (IMP) (NTD11e), EC 3.1.3.5
   H2O + IMP -> Inosine + Phosphate  (extracellular)
   Genes: SCO4152

77. 5'-nucleotidase (dIMP) (NTD12e), EC 3.1.3.5
   H2O + dIMP -> Deoxyinosine + Phosphate  (extracellular)
   Genes: SCO4152

78. 5'-nucleotidase (dUMP) (NTD1e), EC 3.1.3.5
   H2O + dUMP -> Deoxyuridine + Phosphate  (extracellular)
   Genes: SCO4152

79. 5'-nucleotidase (UMP) (NTD2e), EC 3.1.3.5
   H2O + UMP -> Phosphate + Uridine  (extracellular)
   Genes: SCO4152

80. 5'-nucleotidase (dCMP) (NTD3e), EC 3.1.3.5
   H2O + dCMP -> Deoxycytidine + Phosphate  (extracellular)
   Genes: SCO4152

81. 5'-nucleotidase (CMP) (NTD4e), EC 3.1.3.5
   H2O + CMP -> Cytidine + Phosphate  (extracellular)
   Genes: SCO4152

82. 5'-nucleotidase (dTMP) (NTD5e), EC 3.1.3.5
   H2O + dTMP -> Phosphate + Thymidine  (extracellular)
   Genes: SCO4152

83. 5'-nucleotidase (dAMP) (NTD6e), EC 3.1.3.5
   H2O + dAMP -> Deoxyadenosine + Phosphate  (extracellular)
   Genes: SCO4152

84. 5'-nucleotidase (AMP) (NTD7e), EC 3.1.3.5
   H2O + AMP -> Adenosine + Phosphate  (extracellular)
   Genes: SCO4152

85. 5'-nucleotidase (dGMP) (NTD8e), EC 3.1.3.5
   H2O + dGMP -> Deoxyguanosine + Phosphate  (extracellular)
   Genes: SCO4152

86. 5'-nucleotidase (GMP) (NTD9e), EC 3.1.3.5
   H2O + GMP -> Guanosine + Phosphate  (extracellular)
   Genes: SCO4152

87. nucleoside-triphosphatase (ATP) (NTP1), EC 3.6.1.15
   H2O + ATP -> H+ + ADP + Phosphate  (cytoplasm)
   Genes: SCO6149

88. nucleoside-triphosphatase (GTP) (NTP3), EC 3.6.1.15
   H2O + GTP -> H+ + Phosphate + GDP  (cytoplasm)
   Genes: SCO6149

89. Nucleoside triphosphate pyrophosphorylase (gtp) (NTPP2), EC 3.6.1.19
   H2O + GTP -> H+ + Diphosphate + GMP  (cytoplasm)
   Genes: SCO3100

90. Nucleoside triphosphate pyrophosphorylase (atp) (NTPP6), EC 3.6.1.19
   H2O + ATP -> H+ + AMP + Diphosphate  (cytoplasm)
   Genes: SCO3100

91. Nucleoside triphosphate tripolyhydrolase (NTPTP2), EC 3.1.5.1
   H2O + GTP -> Inorganic triphosphate + Guanosine  (cytoplasm)
   Genes: SCO2470

92. adenylate kinase (Inorganic triphosphate, irreversible) (ADK2i), EC 2.7.4.3
   AMP + Inorganic triphosphate -> Diphosphate + ADP  (cytoplasm)
   Genes: SCO4723

93. ribonucleoside-diphosphate reductase (ADP) (RNDR1), EC 1.17.4.1
   ADP + Reduced thioredoxin -> H2O + Oxidized thioredoxin + dADP  (cytoplasm)
   Genes: ((SCO5225 and SCO5226) or SCO5805) and (SCO0885 or SCO3889 or SCO5419 or SCO5438)

94. ribonucleoside-diphosphate reductase (ADP) (mycothiol) (RNDR1c), EC 1.17.4.1
   ADP + 2 mycothiol (reduced) -> H2O + mycothiol (oxidized - dimer) + dADP  (cytoplasm)
   Genes: (SCO5225 and SCO5226) or SCO5805

95. ribonucleoside-diphosphate reductase (GDP) (RNDR2), EC 1.17.4.1
   GDP + Reduced thioredoxin -> H2O + Oxidized thioredoxin + dGDP  (cytoplasm)
   Genes: ((SCO5225 and SCO5226) or SCO5805) and (SCO0885 or SCO3889 or SCO5419 or SCO5438)

96. deoxyguanylate kinase (dGMP:ATP) (DGK1), EC 2.7.4.8
   ATP + dGMP <-> ADP + dGDP  (cytoplasm)
   Genes: SCO1479

97. nucleoside-diphosphate kinase (ATP:dGDP) (NDPK5), EC 2.7.4.6
   ATP + dGDP <-> ADP + dGTP  (cytoplasm)
   Genes: SCO2612

98. Nucleoside triphosphate pyrophosphorylase (dgtp) (NTPP1), EC 3.6.1.19
   H2O + dGTP -> H+ + Diphosphate + dGMP  (cytoplasm)
   Genes: SCO3100

99. Nucleoside triphosphate tripolyhydrolase (NTPTP1), EC 3.1.5.1
   H2O + dGTP -> Inorganic triphosphate + Deoxyguanosine  (cytoplasm)
   Genes: SCO2470

100. ribonucleoside-diphosphate reductase (GDP) (mycothiol) (RNDR2c), EC 1.17.4.1
   GDP + 2 mycothiol (reduced) -> H2O + mycothiol (oxidized - dimer) + dGDP  (cytoplasm)
   Genes: (SCO5225 and SCO5226) or SCO5805

101. ribonucleoside-diphosphate reductase (UDP) (RNDR4), EC 1.17.4.1
   UDP + Reduced thioredoxin -> H2O + Oxidized thioredoxin + dUDP  (cytoplasm)
   Genes: ((SCO5225 and SCO5226) or SCO5805) and (SCO0885 or SCO3889 or SCO5419 or SCO5438)

102. ribonucleoside-diphosphate reductase (UDP) (mycothiol) (RNDR4c), EC 1.17.4.1
   UDP + 2 mycothiol (reduced) -> H2O + mycothiol (oxidized - dimer) + dUDP  (cytoplasm)
   Genes: (SCO5225 and SCO5226) or SCO5805

103. thymidine kinase (ATP:thymidine) (TMDK1), EC 2.7.1.21
   ATP + Thymidine -> H+ + ADP + dTMP  (cytoplasm)
   Genes: SCO5845

104. Xanthosine hydrolase (XTSNH), EC 3.2.2.8
   H2O + Xanthosine -> D-Ribose + Xanthine  (cytoplasm)
   Genes: SCO3779